Tetraethylammonium
Mus musculus, Comparative Toxicogenomics Database, MeSH D019789

Interactions in context:
- KCNA1 protein affects the susceptibility to Tetraethylammonium (PMID 15100162)
- KCNA1 protein results in increased susceptibility to Tetraethylammonium (PMID 12700677)
- Tetraethylammonium inhibits the reaction [SLC22A27 protein alternative form results in increased uptake of Carnitine] (PMID 20332632)
- 1-Methyl-4-phenyl-1,2,3,6-tetrahydropyridine inhibits the reaction [SLC22A3 protein results in increased uptake of Tetraethylammonium] (PMID 10966924)
- 1-Methyl-4-phenylpyridinium analog inhibits the reaction [SLC22A3 protein results in increased uptake of Tetraethylammonium] (PMID 10966924)
- 5-dimethylamiloride inhibits the reaction [SLC22A3 protein results in increased uptake of Tetraethylammonium] (PMID 10966924)
- Barium inhibits the reaction [SLC22A3 protein results in increased uptake of Tetraethylammonium] (PMID 10966924)
- Cimetidine inhibits the reaction [SLC22A3 protein results in increased uptake of Tetraethylammonium] (PMID 10966924)
- Clonidine inhibits the reaction [SLC22A3 protein results in increased uptake of Tetraethylammonium] (PMID 10966924)
- Guanidine inhibits the reaction [SLC22A3 protein results in increased uptake of Tetraethylammonium] (PMID 10966924)
- N(1)-methylnicotinamide inhibits the reaction [SLC22A3 protein results in increased uptake of Tetraethylammonium] (PMID 10966924)
- Potassium inhibits the reaction [SLC22A3 protein results in increased uptake of Tetraethylammonium] (PMID 10966924)
- SLC22A3 protein results in increased uptake of Tetraethylammonium (PMID 10966924)

Effects on cell and tissue processes:
- Tetraethylammonium inhibits the reaction [1-nitrosocyclohexyl acetate results in increased vasodilation], in Aorta (PMID 23211362)
